S-adenosyl-L-methionine biosynthesis in Clostridium tetani (strain Massachusetts / E88)

Class: Amino-acid biosynthesis

Sub-pathway: S-adenosyl-L-methionine from L-methionine
Step 1 of 1: S-adenosylmethionine synthase, gene metK (CTC_00321), UniProt Q898W7, EC 2.5.1.6
  L-methionine + ATP + H2O = S-adenosyl-L-methionine + phosphate + diphosphate [RHEA:21080]
  Cofactors: Mg(2+), K(+)
  Location: Cytoplasm
  Evidence for the pathway: by sequence model
